# serC regulon

Organism: Roseovarius sp. 217
Source: RegPrecise 3
Regulator type: RNA regulatory element
Size: 2 genes in 1 operons
Method: comparative genomics reconstruction; positions are relative to the first gene's start codon

Regulated operons:
Operon serC-serA
  Element: TCAGTGGGACACCCC... at -139 (score 68.3)
  serC (ROS217_08825): Phosphoserine aminotransferase (EC 2.6.1.52)
  serA (ROS217_08815): D-3-phosphoglycerate dehydrogenase (EC 1.1.1.95)

Biological process: Serine biosynthesis
Regulator family: RF00517
Regulog: serC - Rhodobacterales
